Aureusidin (cpd05483) in ModelSEED biochemistry

formula C15H10O6, charge 0, mass 286.0; SMILES O=C1/C(=C/c2ccc(O)c(O)c2)Oc2cc(O)cc(O)c21; InChIKey WBEFUVAYFSOUEA-PQMHYQBVSA-N

KEGG C08576; MetaCyc CPD-2982

Formed in:
- O2 + Isosalipurpol => H2O + Aureusidin (rxn05000, EC 1.21.3.6)
- O2 + 2 Eriodictyol chalcone => 2 H2O + 2 Aureusidin (rxn05001, EC 1.21.3.6)
- O2 + Butein => H2O + Aureusidin (rxn24140, EC 1.21.3.6)
Consumed in:
- Aureusidin => Bracteatin (rxn07801)